Organism: Legionella pneumophila (strain Corby)

Member: 3-demethoxyubiquinol 3-hydroxylase, gene coq7 (LPC_0029), UniProt A5I9H9, EC 1.14.99.60
  a 5-methoxy-2-methyl-3-(all-trans-polyprenyl)benzene-1,4-diol + AH2 + O2 = a 3-demethylubiquinol + A + H2O [RHEA:50908]
  Cofactors: Fe cation
  Location: Cell membrane; Peripheral membrane protein
  Function: Catalyzes the hydroxylation of 2-nonaprenyl-3-methyl-6-methoxy-1,4-benzoquinol during ubiquinone biosynthesis.
  Evidence for the pathway: by sequence model
Member: 4-hydroxybenzoate octaprenyltransferase, gene ubiA (LPC_0846), UniProt A5IBS2, EC 2.5.1.39
  all-trans-octaprenyl diphosphate + 4-hydroxybenzoate = 4-hydroxy-3-(all-trans-octaprenyl)benzoate + diphosphate [RHEA:27782]
  Cofactors: Mg(2+)
  Location: Cell inner membrane; Multi-pass membrane protein
  Evidence for the pathway: by sequence model
Member: 3-octaprenyl-4-hydroxybenzoate carboxy-lyase, gene ubiD (LPC_3239), UniProt A5IIC6, EC 4.1.1.98
  a 4-hydroxy-3-(all-trans-polyprenyl)benzoate + H(+) = a 2-(all-trans-polyprenyl)phenol + CO2 [RHEA:41680]
  Cofactors: prenylated FMN, Mn(2+)
  Location: Cell membrane; Peripheral membrane protein
  Evidence for the pathway: by sequence model
Member: Ubiquinone/menaquinone biosynthesis C-methyltransferase UbiE, gene ubiE (LPC_3203), UniProt A5II90, EC 2.1.1.163, 2.1.1.201
  a 2-demethylmenaquinol + S-adenosyl-L-methionine = a menaquinol + S-adenosyl-L-homocysteine + H(+) [RHEA:42640]
  a 2-methoxy-6-(all-trans-polyprenyl)benzene-1,4-diol + S-adenosyl-L-methionine = a 5-methoxy-2-methyl-3-(all-trans-polyprenyl)benzene-1,4-diol + S-adenosyl-L-homocysteine + H(+) [RHEA:28286]
  Evidence for the pathway: by sequence model

Pathway: ubiquinone biosynthesis (cofactor biosynthesis) in Legionella pneumophila (strain Corby).
